Cycloeucalenol (cpd01451) in ModelSEED biochemistry

formula C30H50O, charge 0, mass 426.0; SMILES C=C(CC[C@@H](C)[C@H]1CC[C@@]2(C)[C@@H]3CC[C@H]4[C@H](C)[C@@H](O)CC[C@@]45C[C@@]35CC[C@]12C)C(C)C; InChIKey HUNLTIZKNQDZEI-PGFZVWMDSA-N

Synonyms: 3beta,4alpha,5alpha-4,14-dimethyl-9,19-cycloergost-24(28)-en-3-ol; 4alpha,14-dimethyl-9beta,19-cyclo-5alpha-ergost-24(28)-en-3beta-ol; cycloleucalenol

KEGG C02141; MetaCyc CYCLOEUCALENOL; ChEBI 16653; BiGG cyeuol

Formed in:
- 24-Methylenecycloartanol <=> Cycloeucalenol (rxn07313, EC 1.14.13.72)
- NADPH + H+ + 3H,19H-cyclopropa[9,10]cyclopenta[a]phenanthrene <=> NADP + Cycloeucalenol (rxn22240, EC 1.1.1.-)
- H+ + 24-Methylenecycloartanol + Demethylated-methyl-acceptors <=> Cycloeucalenol + Methylated-methyl-acceptors (rxn23887, EC 2.1.1.-)
- NADPH + 2 O2 + 2 H+ + 24-Methylenecycloartanol => 2 H2O + NADP + Formate + Cycloeucalenol (rxn34596)
Consumed in:
- Cycloeucalenol <=> Obtusifoliol (rxn02677, EC 5.5.1.9)
- Cycloeucalenol <=> obtusifoliol (rxn49507)